Data on one enzyme class from the literature (BRENDA) (part 5 of 8)
Reaction: degradation of blood coagulation factors Va and VIIIa
Function in Homo sapiens: physiological function (the enzyme significantly reduced thrombin-induced cell monolayer permeability, cell stiffening, and cell contraction. The enzyme reduces the disruption of barrier integrity induced by thrombin, thus contributing to alveolar epithelial barrier protection, overview) [Puig 2013]; physiological function (the anticoagulant-activated protein C (APC) acts not solely as a crucial regulator of thrombus formation following vascular injury, but also as a potent signalling enzyme with important functions in the control of both acute and chronic inflammatory disease. The proteolytic inactivation of FVa/FVIIIa by APC with protein S slows further thrombin generation and thus acts as a negative feedback loop to inhibit thrombus growth. Distinct from its crucial role in regulating blood coagulation, APC initiates cell signalling via engagement with multiple cell surface receptors. Although APC triggers an array of signalling pathways via distinct receptor interactions on different cell types, APC signalling is invariably cytoprotective, conferring protection against exposure to pro-inflammatory and/or pro-apoptotic agents. Prototypical APC signalling on endothelial cells involves initial binding to EPCR that in turn facilitates proteolysis and activation of protease-activated receptor 1 (PAR1). APC binding to EPCR is a pre-requisite for PAR3 activation by APC, which mediates similar protective signalling outputs as PAR1 activation. APC can also promote anti-inflammatory signalling on myeloid cells in a PAR-independent manner. APC binds apolipoprotein E receptor 2 (ApoER2) to trigger Dab1 phosphorylation and activate phosphoinositide 3-kinase (PI3K)/Akt/glycogen synthase kinase 3beta (GSK3beta)-dependent signalling in monocytic U-937 cells. APC might interact concurrently with other APC receptors on monocytes) [Quinn 2015]; malfunction (a recombinant APC variant (APCN329Q) mimicking the naturally occurring APC-beta plasma glycoform exhibits superior PAR1 proteolysis at a cleavage site that selectively mediates cytoprotective signaling.Mutant APCN329Q also enhances integrin aMb2-dependent PAR1 proteolysis to exert significantly improved anti-inflammatory activity on macrophages compared with wild-type APC. Enhanced cytoprotective PAR1 signaling by APC-beta is a consequence of accelerated EPCR-dependent PAR1 proteolysis) [Gleeson 2015]; physiological function (activated protein C (APC) is an anticoagulant protease that initiates cell signaling via protease-activated receptor 1 (PAR1) to regulate vascular integrity and inflammatory response. Importance of APC glycosylation in controlling the efficacy of PAR1 proteolysis by APC) [Gleeson 2015]
Function in Homo sapiens: malfunction (APC's cleavage in protease activated receptor 1 at a noncanonical Arg46 site through the APC mutant 3K3A-APC causes biased signaling that provides a major explanation for APC's in vivo mechanism of action for neuroprotective activities. Structure-activity relationships of protein C is used to analyse protein C dysfunction in venous thrombosis patients who have protein C mutations) [Griffin 2018]; metabolism (other cell receptors, especially endothelial cell protein C (EPCR) and PAR3 inter alia, may also significantly contribute to APC-initiated cell signaling. PAR1 internalization after activation by either thrombin or APC. APC anticoagulant and cell signaling pathways and the structure of signaling-selective 3K3A-APC, overview) [Griffin 2018]; physiological function (protein C is a plasma serine protease zymogen whose active form, activated protein C (APC), exerts potent anticoagulant activity. In addition to its antithrombotic role as a plasma protease, pharmacologic APC is a pleiotropic protease that activates diverse homeostatic cell signaling pathways via multiple receptors on many cells. Enzyme APC shows cytoprotective and neurogenerative activities which most often, but not always, involve PAR1 and EPCR, often other receptors are required, such as PAR3, sphingosine phosphate 1 receptor 1 (S1P1), the integrin Mac-1 or other beta1 and beta3 integrins, apolipoprotein E receptor 2, epidermal growth factor receptor, and Tie-2 (tunica intima endothelial receptor tyrosine kinase 2). Neuroprotective effects of APC in the neurovascular space and in neurons, overview. APC's neuronal protective actions require PAR1 and PAR3. Enzyme mutant 3K3A-APC promotes neurogenesis in vitro as well as in vivo in the murine middle cerebral artery occlusion stroke model, using human fetal neural stem and progenitor cells) [Griffin 2018]; malfunction (blocking Tie2 restricts endothelial barrier integrity. On blocking the Tie2 receptor, binding between APC and Tie2 is inhibited significantly irrespective of APC concentration) [Minhas 2017]; physiological function (Activated protein C (APC) is a vitamin K-dependent serine protease that plays a key role in the regulation of blood coagulation but also exerts a broad range of cytoprotective actions on endothelium including suppression of inflammation and stabilization of endothelial barrier function. Activated protein C (APC) is a natural anticoagulant with strong anti-inflammatory, anti-apoptotic, and barrier stabilizing properties. These cytoprotective properties of APC are thought to be exerted through its pathway involving the binding of APC to endothelial protein C receptor and cleavage of protease-activated receptors. APC enhances endothelial barrier integrity via a novel pathway, by binding directly to and activating Tie2, a transmembrane endothelial tyrosine kinase receptor. After binding, APC rapidly activates Tie2 to enhance endothelial barrier function. APC-mediated cytoprotective signaling requires endothelial protein C receptor (EPCR) and cleavage of protease-activated receptor (PAR)1 at Arg46, which may occur in caveolin-1-enriched lipid rafts. In addition, other receptors, such as sphingosine-1-phosphate receptor 1 (S1P1), epidermal growth factor receptor (EGFR), PAR3, and Tie2, may independently or co-operatively contribute to APC-mediated protective effects on endothelium. For example, APC protects against endothelial barrier disruption by cross-activating S1P1 or by stimulating Ang1 whilst inhibiting Ang2 to activateTie2, both these mechanisms require signaling through EPCR and PAR1. APC rapidly suppresses endothelial permeability via Tie2. APC signals through Tie2 to reverse vascular leakage in vivo. Tie2-I alone does not affect EBA leakage into the kidneys or lungs. The protective effect of APC is significantly reversed by Tie2-I in all experiments) [Minhas 2017]
Function in Homo sapiens: physiological function (activated protein C (APC) is a blood protease with anticoagulant activity and cell-signaling activities mediated by activation of protease-activated receptors 1 and 3 (PAR1, PAR3) via non-canonical cleavage1. Recombinant APC and/or its analogues with reduced by over 90% anticoagulant activity such as mutant 3K3A-APC (K191A/K192A/K193A), engineered to reduce APC-associated bleeding risk while retaining normal cell signaling activity, have shown benefits in preclinical models of ischemic stroke, brain trauma, multiple sclerosis, amyotrophic lateral sclerosis, sepsis, ischemic/reperfusion injury of heart, kidney and liver, pulmonary, kidney and gastrointestinal inflammation, diabetes, and lethal body radiation. Enzyme mutant 3K3A-APC stimulates neuronal production by human neural stem/progenitor cells (NSCs) in vitro via a PAR1-PAR3-sphingosine-1-phosphate receptor 1-Akt pathway. Effects of late post-ischemic 3K3A-APC treatment on the in vivo production of neurons from transplanted NSCs in C57BL/6J mice, and the effects of this combination therapy on long-term neurological recovery and restoration of disrupted neural circuitry in the post-ischemic murine brain, functional integration of NSCs into the host neuronal circuitry, overview) [Wang 2016]
Expression in Homo sapiens: up-regulated (presence of the APC cofactor, protein S, thrombomodulin, endothelial protein C receptor and a phospholipid surface are important for the expression of anticoagulant APC activity) [Wildhagen 2011]
Localisation in Homo sapiens: extracellular [Baillie 2007, Beaulieu 2007, Jackson 2008, Feistritzer 2006, Yang 2007, Mosnier 2007, Cheng 2006, Malm 2007, Du 2011, Nicolaes 2010, Wildhagen 2011, Lee 2013, Babu 2012]; cell surface (the activated protein C occurs at the cell surfaceof endothelial cells) [Feistritzer 2006]; extracellular (activated protein C) [Bae 2007]; cytosol [Slofstra 2006]; cell surface [Schuepbach 2011]; cell surface (inactive enzyme) [Li 2014]; extracellular (active enzyme) [Li 2014]
Source tissue in Homo sapiens: plasma [Esmon 1989, Kisiel 1981, Regan 1996, Suzuki 1984, Suzuki 1983, Gruber 1992, Feistritzer 2006, Yang 2007, Mosnier 2007, Cheng 2006, Malm 2007, Bakoush 2008, Nicolaes 2010]; blood [Ji 2004, Bakoush 2008, Koelbel 2008]; umbilical vein endothelial cell [O'Brien 2007, Stephenson 2006, Nold 2007, Luo 2012]; commercial preparation (recombinant activated enzyme) [Brueckmann 2006]; plasma (activated protein C) [Baillie 2007, Bae 2007]; blood (circulation of inactive zymogen) [Beaulieu 2007]; liver (enzyme synthesis) [Beaulieu 2007, Jackson 2008]; endothelial cell (enzyme synthesis) [Jackson 2008]; hematopoietic cell (enzyme synthesis) [Jackson 2008]; keratinocyte (enzyme synthesis) [Jackson 2008]; inactive zymogen protein C is produced by endothelial cells and keratinocytes, secreted and activated on the cell surface by binding to endothelial protein C receptor and cleaved by thrombin bound to thrombomodulin [Jackson 2008]; plasma (the inactive zymogen circulates in plasma at 70 nM, whereas the activated protein C is present in considerably lower concentrations) [Jackson 2008]; commercial preparation (APC from plasma) [Feistritzer 2006]; commercial preparation [Varfaj 2007, Schuepbach 2011, Du 2011, Sen 2010, Lichtnekert 2011, Kim 2010]; endothelial cell [Stephenson 2006, Schuepbach 2011, Bae 2011, Hemmer 2011, Minhas 2017]; monocyte (primary blood monocytes) [Stephenson 2006]; THP-1 cell (an immortalized human monocytic cell line) [Stephenson 2006]; brain [Slofstra 2006]; endothelium [Slofstra 2006]; commercial preparation (recombinant APC) [Guitton 2011]; vascular endothelial cell (HUVEC) [Guitton 2011]; endothelial cell (human umbilical vein endothelial cells, HUVEC) [Gramling 2010, Seol 2011]; liver (the zymogen protein C is localized to the endothelium by binding to endothelial cell protein C receptor) [Gramling 2010]; MDA-MB-231 cell (breast cancer cells) [Gramling 2010]; blood plasma [Du 2011, Li 2014, Satou 2015, Babu 2012, Griffin 2018]; endothelial cell (primary human umbilical vein endothelial cells, HUVEC) [Sen 2010]; keratinocyte (adult skin cells and cells isolated from neonatal foreskins) [Xue 2011]; commercial preparation (recombinant enzyme) [Toltl 2011, Babu 2012]; monocyte [Toltl 2011, Quinn 2015]; blood plasma (protein C circulates in plasma as an inactive zymogen and is activated by thrombin bound to the endothelium associated transmembrane receptor thrombomodulin) [Wildhagen 2011]; endothelial cell (inactive enzyme) [Li 2014]
Source tissue in Homo sapiens: SH-SY5Y cell [Li 2014]; MG-63 cell [Lee 2013]; osteoblastoma cell [Lee 2013]; fibroblast (rheumatoid synovial fibroblasts) [Julovi 2013]; A-549 cell [Puig 2013]; alveolar epithelial cell [Puig 2013]; marrow cell [Quinn 2015]; U-937 cell [Quinn 2015]; macrophage [Gleeson 2015]; fetal neural stem cell [Griffin 2018]; fetus (fetal neural stem and progenitor cells) [Griffin 2018]; APC-induced signaling, that involves PAR, is thought to occur in caveola, where EPCR-bound APC cleaves PAR1 [Griffin 2018]; umbilical vein endothelial cell (HUVEC) [Minhas 2017]; fetus (fetal neural stem/progenitor cells) [Wang 2016]; neural stem cell [Wang 2016]
Post-translational modification in Homo sapiens: glycoprotein (bovine protein C contains 14% carbohydrate, approximately 15 residues of hexose, 12 residues of hexosamine and 9 residues of sialic acid distributed in 3 carbohydrate chains, human protein C contains 23% carbohydrate, approximately 14 residues of galactose, 21 residues of mannose, 23 residues of glucosamine and 12 residues of sialic acid) [Kisiel 1981]; proteolytic modification (the protein C zymogen is activated by thrombin) [Maurissen 2008]; glycoprotein (N-glycosylation of residues 97, 248, 313, and 329) [Jackson 2008, Griffin 2007]; side-chain modification (beta-hydroxylation of Asp71, and carboxylation of nine glutamic acid residues in the N-terminus) [Jackson 2008, Griffin 2007]; proteolytic modification (protein C zymogen activation by thrombin on the endothelial cell surface, the double mutant thrombin W215A/E217A is also active in protein C activation and produces APC with high barrier protective activity) [Feistritzer 2006]; proteolytic modification (protein C is activated by thrombin) [Mosnier 2007]; glycoprotein (different variants) [Bae 2007]; proteolytic modification (the protein C zymogen is activate through cleavage by thrombin in a Ca2+-dependent manner, thrombin acts in complex with the required thrombomodulin, the reaction is is markedly stimulated by endothelial protein C receptor) [Bae 2007]; proteolytic modification (proteolytic cleavage and activation by thrombin at Arg169 removing the activation peptide, thrombomodulin and endothelial cell protein C receptor PAR-1 are required for efficient enzyme activation) [Griffin 2007]; proteolytic modification (thrombin bound to the endothelial cell surface by thrombomodulin cleaves protein C into its active form) [Gramling 2010]; proteolytic modification (protein C circulates in plasma as an inactive zymogen and is activated by thrombin bound to the endothelium associated transmembrane receptor thrombomodulin, that removes the 158-169 activation peptide of protein C via cleavage at R169, thus generating activated protein C, APC) [Wildhagen 2011]; proteolytic modification (modulation of protein C activation by histones, platelet factor 4, and heparinoids, overview. The 2-O, 3-O desulfated heparin affects activated protein C generation in the presence of histones and platelet factor 4, histones alone enhance protein C activation, while the enhancement is inhibited by platelet factor 4 addition) [Kowalska 2014]; proteolytic modification (inactive plasma zymogen protein C is activated by proteolysis through the thrombin-thrmbomdulin complex on the vascular endothelial cell surface) [Li 2014]
Post-translational modification in Homo sapiens: glycoprotein (N-linked glycan attachment site that is occupied by a complex sialyated glycan chain in about 70% of plasma protein C (termed protein C-alpha), but not in the remaining protein C pool, which is termed protein C-beta) [Quinn 2015]; glycoprotein (the enzyme is in naturally occurring APC-beta plasma glycoform, N-glycosidase PNGase F treatment of APC excises all N-linked glycans leading to a fourfold increased PAR1 proteolysis compared to untreated APC) [Gleeson 2015]; proteolytic modification (the physiologic mechanism for protein C activation involves proteolysis at Arg169in EPCR-bound protein C by thrombomodulin-bound thrombin. The half-life of endogenous circulating APC in humans is 15 to 0 minutes and is dominantly determined by its irreversible reaction with the plasma serine protease inhibitors, alpha1-antitrypsin, protein C inhibitor, and alpha2-macroglobulin) [Griffin 2018]
Variants in Homo sapiens: K78A (prepared by PCR methods) [Yang 2002]; R74A (prepared by PCR methods) [Yang 2002]; R74E/R75E/K78E (triple mutant, Gla-domainless form of APC) [Yang 2002]; R75A (prepared by PCR methods) [Yang 2002]; E80K (GDPC derivative) [He 1999]; K37S/K38Q/K39Q (created by site-directed in vitro mutagenesis) [Friedrich 2001]; K37S/K38Q/K39Q/K62N/K63D (created by site-directed in vitro mutagenesis) [Friedrich 2001]; R74Q (created by site-directed in vitro mutagenesis) [Friedrich 2001]; enzyme variant with seven point-mutations in Gla domain, enhanced affinity for negatively charged phospholipid and increased anticoagulantic potential. Degradation of Factor Va yields similar fragments from wild-type and mutant, mutant is more efficient in absence and presence of protein S [Sun 2004]; K191A Km- and kcat-value similar to wild-type, minor contribution to interaction with thrombin-thrombomodulin [Gale 2004]; K192A Km- and kcat-value similar to wild-type, major contribution to interaction with thrombin-thrombomodulin [Gale 2004]; K217A Km- and kcat-value similar to wild-type, minor contribution to interaction with thrombin-thrombomodulin [Gale 2004]; K218A Km- and kcat-value similar to wild-type, minor contribution to interaction with thrombin-thrombomodulin [Gale 2004]; R229A Km- and kcat-value similar to wild-type, major contribution to interaction with thrombin-thrombomodulin [Gale 2004]; R230A Km- and kcat-value similar to wild-type, major contribution to interaction with thrombin-thrombomodulin [Gale 2004]; R312A Km- and kcat-value similar to wild-type, minor contribution to interaction with thrombin-thrombomodulin [Gale 2004]; S190A Km- and kcat-value similar to wild-type, minor contribution to interaction with thrombin-thrombomodulin [Gale 2004]; W231A Km- and kcat-value similar to wild-type, minor contribution to interaction with thrombin-thrombomodulin [Gale 2004]; replacement of autolysis loop of protein by the corresponding loop of factor X. Mutant is activated by thrombin with 5fold higher rate in presence of Ca2+, Ca2+-affinity of mutant is impaired 3fold and anticoagulation function of mutant is improved 4-5fold in the absence, but not in the presence of protein S. Plasma half-life of mutant is markedly shortened [Yang 2005]; substitution of the autolysis loop of APC with the corresponding loop of trypsin has no influence on the proteolytic activity of the protease towards factor Va, however, this substitution increases the reactivity of APC with plasma inhibitors so that the mutant exhibits no anticoagulant activity in plasma, the mutant APC cannot interact with protein S as cofactor, overview [Qureshi 2008]
Variants in Homo sapiens: S360A (site-directed mutagenesis, catalytic site residue mutation, mutant thrombin W215A/E217A induces protective signaling only in the presence of wild type protein C but not mutant protein C S360A) [Feistritzer 2006]; D35T/D36A (site-directed mutagenesis, the mutant shows slightly increased factor Va proteolysis compared to the wild-type enzyme, the activation by protein S is reduced) [Preston 2006]; D36A/L38D/A39V (site-directed mutagenesis, the mutant shows no activation by protein S) [Preston 2006]; E16D (site-directed mutagenesis, the mutation causes aberrant Ca2+ binding and Gla domain misfolding) [Preston 2006]; N33S/V34S/D35T/D36A/L38D/A39V (site-directed mutagenesis, the mutant shows slightly increased factor Va proteolysis compared to the wild-type enzyme, no activation by protein S) [Preston 2006]; S11G/S12N (site-directed mutagenesis, the mutant shows slightly increased factor Va proteolysis compared to the wild-type enzyme) [Preston 2006]; E167A (site-directed mutagenesis, the surface loop residue mutation eliminates the cytoprotective signaling properties of APC without affecting its anticoagulant activity, inability of E167A to exhibit significant protective activity in response to TNF-alpha-induced inflammatory events in endothelial cells) [Yang 2007]; E170A (site-directed mutagenesis, the surface loop residue mutation eliminates the cytoprotective signaling properties of APC without affecting its anticoagulant activity, inability of E170A to exhibit significant protective activity in response to TNF-alpha-induced inflammatory events in endothelial cells) [Yang 2007]; S195A (site-directed mutagenesis, inactive mutant) [Yang 2007, Bae 2007]; S360A (site-directed mutagenesis, the active site residue mutant shows no amidolytic activity) [Yegneswaran 2007]; S360C (site-directed mutagenesis, the active site residue mutant shows no amidolytic activity) [Yegneswaran 2007]; R229A/R230A/K191A/K192A/K193A (site-directed mutagenesis, construction of an APC protease domain mutant, 5A-APC, the mutant has minimal anticoagulant activity but normal cytoprotective activities that are dependent on endothelial protein C receptor and protease-activated receptor-1 as compared to the wild-tpe enzyme, activation of thrombin activable fibrinolysis inhibitor is essentially unaffected by 5A-APC due to its low anticoagulant activity, a 1000fold higher concentration of 5A-APC is required to give a factor Va inactivation pattern similar to that of recombinant wild-type APC) [Mosnier 2007]
Variants in Homo sapiens: R67C/R82C (site-directed mutagenesis, construction of a protein C variant in which an engineered disulfide bond between two beta-sheets stabilizes the functionally critical Ca2+-binding 70-80 loop of the molecule. The 70-80 loop of this mutant no longer binds Ca2+, and the activation of the mutant by thrombin is enhanced 60-80fold independently of thrombomodulin, the anticoagulant activity of the activated protein C mutant is nearly eliminated. The endothelial protein C receptor- and protease activated receptor-1-dependent protective signaling properties of the mutant are minimally altered compared to the wild-type enzyme. The mutant loses its ability to interact with the procoagulant cofactors but not with the protective signaling molecules. The binding of EPCR is 2fold reduced compared to the wild-type enzyme) [Bae 2007]; H10Q/S11G/S12N/D23S/Q32E/N33D/H44Y (naturally occuring Gla-domain mutant, the mutant enzyme shows a higher anticoagulant effect compared to the wild-type enzyme, the combination with the B148 mutation in the serine protease domain even enhances the effect, overview) [Malm 2007]; D222E (mutation of the Arg-Gly-Asp sequence abolishes both integrin binding and inhibition of neutrophil migration) [Elphick 2009]; a thrombin derivative containing the Gla-domain of APC recapitulates all protective effects of APC with a 20 to 50fold higher efficacy [Bae 2011]; S360A (the active site mutant lacks proteolytic activity but exhibits anticoagulant activity. APC(S360A), and not its zymogen protein C(S360A), expresses anticoagulant activities by competing with activated coagulation factors X and IX for binding to FVa and FVIIIa, respectively. APC(S360A) binding to FVa is critically dependent upon the presence of Arg506 and not Arg306. Inhibition of FVIIIa activity by APC(S360A) is 100fold less efficient than inhibition of FVa. Binding of APC(S360A) to FVa is almost completely dependent on Arg506 interacting with APC(S360A) to form a nonproductive Michaelis complex. No binding to the substrate FVa Gln506 mutant) [Nicolaes 2010]; D167F/D172G (at saturating Ca2+ concentrations, the activation rates of the mutant and wild-type protein C by the thrombin-TM complex are comparable, but the mutant requires four-fold higher Ca2+ concentrations than wild-type APC to achieve half-maximal activation rates. When only thrombin is present, Ca2+ is not able to influence the activation of the D167F/D172G mutant, though Ca2+ effectively inhibits activation of wild-type protein C by thrombin) [Wildhagen 2011]

Enzyme: EC 3.4.21.69: Protein C (activated).

References:
[Esmon 1989] Esmon, C.T. The roles of protein C and thrombomodulin in the regulation of blood coagulation (1989), J. Biol. Chem., 264, 4743-4746.
[Kisiel 1981] Kisiel, W.; Davie, E.W. Protein C (1981), Methods Enzymol., 80, 320-332.
[Regan 1996] Regan, L.M.; O'Brien, L.M.; Beattie, T.L.; Sudhakar, K.; Walker, F.J.; Fay, P.J. Activated protein C-catalyzed proteolysis of factor VIIIa alters its interactions within factor Xase (1996), J. Biol. Chem., 271, 3982-3987.
[Suzuki 1984] Suzuki, K.; Nishioka, J.; Kusumoto, H.; Hashimoto, S. Mechanism of inhibition of activated protein C by protein C inhibitor (1984), J. Biochem., 95, 187-195.
[Suzuki 1983] Suzuki, K.; Nishioka, J.; Hashimoto, S. Protein C inhibitor. Purification from human plasma and characterization (1983), J. Biol. Chem., 258, 163-168.
[Gruber 1992] Gruber, A.; Griffin, J.H. Direct detection of activated protein C in blood from human subjects (1992), Blood, 79, 2340-2348.
[Yang 2002] Yang, L.; Manithody, C.; Rezaie, A.R. Contribution of basic residues of the 70-80-loop to heparin binding and anticoagulant function of activated protein C (2002), Biochemistry, 41, 6149-6157.
[He 1999] He, X.; Rezaie, A.R. Identification and characterization of the sodium-binding site of activated protein C (1999), J. Biol. Chem., 274, 4970-4976.
[Friedrich 2001] Friedrich, U.; Blom, A.M.; Dahlbaeck, B.; Villoutreix, B.O. Structural and energetic characteristics of the heparin-binding site in antithrombotic protein C (2001), J. Biol. Chem., 276, 24122-24128.
[Sun 2004] Sun, Y.H.; Tran, S.; Norstrom, E.A.; Dahlbaeck, B. Enhanced rate of cleavage at Arg-306 and Arg-506 in coagulation factor Va by Gla domain-mutated human-activated protein C (2004), J. Biol. Chem., 279, 47528-47535.
[Gale 2004] Gale, A.J.; Griffin, J.H. Characterization of a thrombomodulin binding site on protein C and its comparison to an activated protein C binding site for factor Va (2004), Proteins, 54, 433-441.
[Yang 2005] Yang, L.; Manithody, C.; Rezaie, A.R. The functional significance of the autolysis loop in protein C and activated protein C (2005), Thromb. Haemost., 94, 60-68.
[Ji 2004] Ji, S.L.; Du, H.Y.; Chi, Y.Q.; Cui, H.F.; Cao, J.C.; Geng, M.Y.; Guan, H.S. Effects of dermatan sulfate derivatives on platelet surface P-selectin expression and protein C activity in blood of inflammatory bowel disease patients (2004), World J. Gastroenterol., 10, 3485-3489.
[O'Brien 2007] O'Brien, L.A.; Richardson, M.A.; Mehrbod, S.F.; Berg, D.T.; Gerlitz, B.; Gupta, A.; Grinnell, B.W. Activated protein C decreases tumor necrosis factor-related apoptosis-inducing ligand by an EPCR-independent mechanism involving Egr-1/Erk-1/2 activation (2007), Arterioscler. Thromb. Vasc. Biol., 27, 2634-2641.
[Qureshi 2008] Qureshi, S.H.; Manithody, C.; Bae, J.S.; Yang, L.; Rezaie, A.R. Autolysis loop restricts the specificity of activated protein C: analysis by FRET and functional assays (2008), Biophys. Chem., 134, 239-245.
[Maurissen 2008] Maurissen, L.F.; Thomassen, M.C.; Nicolaes, G.A.; Dahlbaeck, B.; Tans, G.; Rosing, J.; Hackeng, T.M. Re-evaluation of the role of the protein S-C4b binding protein complex in activated protein C-catalyzed factor Va-inactivation (2008), Blood, 111, 3034-3041.
[Brueckmann 2006] Brueckmann, M.; Nahrup, A.S.; Lang, S.; Bertsch, T.; Fukudome, K.; Liebe, V.; Kaden, J.J.; Hoffmann, U.; Borggrefe, M.; Huhle, G. Recombinant human activated protein C upregulates the release of soluble fractalkine from human endothelial cells (2006), Br. J. Haematol., 133, 550-557.
[Baillie 2007] Baillie, J.K. Activated protein C: controversy and hope in the treatment of sepsis (2007), Curr. Opin. Investig. Drugs, 8, 933-938.
[Beaulieu 2007] Beaulieu, L.M.; Church, F.C. Activated protein C promotes breast cancer cell migration through interactions with EPCR and PAR-1 (2007), Exp. Cell Res., 313, 677-687.
[Jackson 2008] Jackson, C.J.; Xue, M. Activated protein C - an anticoagulant that does more than stop clots (2008), Int. J. Biochem. Cell Biol., 40, 2692-2697.
[Feistritzer 2006] Feistritzer, C.; Schuepbach, R.A.; Mosnier, L.O.; Bush, L.A.; Di Cera, E.; Griffin, J.H.; Riewald, M. Protective signaling by activated protein C is mechanistically linked to protein C activation on endothelial cells (2006), J. Biol. Chem., 281, 20077-20084.
[Preston 2006] Preston, R.J.; Ajzner, E.; Razzari, C.; Karageorgi, S.; Dua, S.; Dahlbaeck, B.; Lane, D.A. Multifunctional specificity of the protein C/activated protein C Gla domain (2006), J. Biol. Chem., 281, 28850-28857.
[Varfaj 2007] Varfaj, F.; Wakabayashi, H.; Fay, P.J. Residues surrounding Arg336 and Arg562 contribute to the disparate rates of proteolysis of factor VIIIa catalyzed by activated protein C (2007), J. Biol. Chem., 282, 20264-20272.
[Yang 2007] Yang, L.; Bae, J.S.; Manithody, C.; Rezaie, A.R. Identification of a specific exosite on activated protein C for interaction with protease-activated receptor 1 (2007), J. Biol. Chem., 282, 25493-25500.
[Yegneswaran 2007] Yegneswaran, S.; Kojima, Y.; Nguyen, P.M.; Gale, A.J.; Heeb, M.J.; Griffin, J.H. Factor Va residues 311-325 represent an activated protein C binding region (2007), J. Biol. Chem., 282, 28353-28361.
[Mosnier 2007] Mosnier, L.O.; Yang, X.V.; Griffin, J.H. Activated protein C mutant with minimal anticoagulant activity, normal cytoprotective activity, and preservation of thrombin activable fibrinolysis inhibitor-dependent cytoprotective functions (2007), J. Biol. Chem., 282, 33022-33033.
[Bae 2007] Bae, J.S.; Yang, L.; Manithody, C.; Rezaie, A.R. Engineering a disulfide bond to stabilize the calcium-binding loop of activated protein C eliminates its anticoagulant but not its protective signaling properties (2007), J. Biol. Chem., 282, 9251-9259.
[Stephenson 2006] Stephenson, D.A.; Toltl, L.J.; Beaudin, S.; Liaw, P.C. Modulation of monocyte function by activated protein C, a natural anticoagulant (2006), J. Immunol., 177, 2115-2122.
[Griffin 2007] Griffin, J.H.; Fernandez, J.A.; Gale, A.J.; Mosnier, L.O. Activated protein C (2007), J. Thromb. Haemost., 5 Suppl 1, 73-80.
[Cheng 2006] Cheng, T.; Petraglia, A.L.; Li, Z.; Thiyagarajan, M.; Zhong, Z.; Wu, Z.; Liu, D.; Maggirwar, S.B.; Deane, R.; Fernandez, J.A.; LaRue, B.; Griffin, J.H.; Chopp, M.; Zlokovic, B.V. Activated protein C inhibits tissue plasminogen activator-induced brain hemorrhage (2006), Nat. Med., 12, 1278-1285.
[Nold 2007] Nold, M.F.; Nold-Petry, C.A.; Fischer, D.; Richter, B.; Blaheta, R.; Pfeilschifter, J.; Muhl, H.; Schranz, D.; Veldman, A. Activated protein C downregulates p38 mitogen-activated protein kinase and improves clinical parameters in an in-vivo model of septic shock (2007), Thromb. Haemost., 98, 1118-1126.
[Malm 2007] Malm, K.; Arnljots, B.; Persson, I.M.; Dahlbaeck, B. Antithrombotic and anticoagulant effects of wild type and Gla-domain mutated human activated protein C in rats (2007), Thromb. Res., 120, 531-539.
[Slofstra 2006] Slofstra, S.H.; ten Cate, H.; Spek, C.A. Signal transduction induced by activated protein C: no role in protection against sepsis? (2006), Trends Mol. Med., 12, 374-381.
[Elphick 2009] Elphick, G.F.; Sarangi, P.P.; Hyun, Y.M.; Hollenbaugh, J.A.; Ayala, A.; Biffl, W.L.; Chung, H.L.; Rezaie, A.R.; McGrath, J.L.; Topham, D.J.; Reichner, J.S.; Kim, M. Recombinant human activated protein C inhibits integrin-mediated neutrophil migration (2009), Blood, 113, 4078-4085.
[Bakoush 2008] Bakoush, O.; Ohlin, A.K.; Strandberg, K.; Kurkus, J. Low plasma activated protein C-protein C inhibitor complex concentration is associated with vascular access failure in hemodialysis patients (2008), Nephron. Clin. Pract., 110, c151-c157.
[Koelbel 2008] Koelbel, T.; Strandberg, K.; Donath, T.; Mattiasson, I.; Stenflo, J.; Lindblad, B. Activated protein C-protein C inhibitor complex in patients with abdominal aortic aneurysms: is it associated with diameter and growth rate? (2008), Vasc. Endovascular. Surg., 42, 135-140.
[Guitton 2011] Guitton, C.; Cottereau, A.; Gerard, N.; Quillard, T.; Chauveau, A.; Devalliere, J.; Tonnerre, P.; Charreau, B. Protective cross talk between activated protein C and TNF signaling in vascular endothelial cells: implication of EPCR, noncanonical NF-kappaB, and ERK1/2 MAP kinases (2011), Am. J. Physiol. Cell Physiol., 300, C833-C842.
[Schuepbach 2011] Schuepbach, R.A.; Velez, K.; Riewald, M. Activated protein C up-regulates procoagulant tissue factor activity on endothelial cells by shedding the TFPI Kunitz 1 domain (2011), Blood, 117, 6338-6346.
[Bae 2011] Bae, J.S.; Rezaie, A.R. Activated protein C inhibits high mobility group box 1 signaling in endothelial cells (2011), Blood, 118, 3952-3959.
[Gramling 2010] Gramling, M.; Beaulieu, L.; Church, F. Activated protein C enhances cell motility of endothelial cells and MDA-MB-231 breast cancer cells by intracellular signal transduction (2010), Exp. Cell Res., 316, 314-328.
[Seol 2011] Seol, J.W.; Lee, Y.J.; Jackson, C.J.; Sambrook, P.N.; Park, S.Y. Activated protein C inhibits bisphosphonate-induced endothelial cell death via the endothelial protein C receptor and nuclear factor-kappaB pathways (2011), Int. J. Mol. Med., 27, 835-840.
[Du 2011] Du, Z.J.; Yamamoto, T.; Ueda, T.; Suzuki, M.; Tano, Y.; Kamei, M. Activated protein C rescues the retina from ischemia-induced cell death (2011), Invest. Ophthalmol. Vis. Sci., 52, 987-993.
[Sen 2010] Sen, P.; Sahoo, S.; Pendurthi, U.R.; Rao, L.V. Zinc modulates the interaction of protein C and activated protein C with endothelial cell protein C receptor (2010), J. Biol. Chem., 285, 20410-20420.
[Nicolaes 2010] Nicolaes, G.A.; Bock, P.E.; Segers, K.; Wildhagen, K.C.; Dahlbaeck, B.; Rosing, J. Inhibition of thrombin formation by active site mutated (S360A) activated protein C (2010), J. Biol. Chem., 285, 22890-22900.
[Xue 2011] Xue, M.; Chow, S.O.; Dervish, S.; Chan, Y.K.; Julovi, S.M.; Jackson, C.J. Activated protein C enhances human keratinocyte barrier integrity via sequential activation of epidermal growth factor receptor and Tie2 (2011), J. Biol. Chem., 286, 6742-6750.
[Lichtnekert 2011] Lichtnekert, J.; Rupanagudi, K.V.; Kulkarni, O.P.; Darisipudi, M.N.; Allam, R.; Anders, H.J. Activated protein C attenuates systemic lupus erythematosus and lupus nephritis in MRL-Fas(lpr) mice (2011), J. Immunol., 187, 3413-3421.
[Toltl 2011] Toltl, L.J.; Austin, R.C.; Liaw, P.C. Activated protein C modulates inflammation, apoptosis and tissue factor procoagulant activity by regulating endoplasmic reticulum calcium depletion in blood monocytes (2011), J. Thromb. Haemost., 9, 582-592.
[Kim 2010] Kim, P.Y.; Nesheim, M.E. Down regulation of prothrombinase by activated protein C during prothrombin activation (2010), Thromb. Haemost., 104, 61-70.
[Wildhagen 2011] Wildhagen, K.C.; Lutgens, E.; Loubele, S.T.; Ten Cate, H.; Nicolaes, G.A. The structure-function relationship of activated protein C. Lessons from natural and engineered mutations (2011), Thromb. Haemost., 106, 1034-1045.
[Hemmer 2011] Hemmer, C.J.; Loebermann, M.; Unverricht, M.; Vogt, A.; Krause, R.; Reisinger, E.C. Activated protein C protects vascular endothelial cells from apoptosis in malaria and in sepsis (2011), Trop. Med. Int. Health, 16, 906-913.
[Kowalska 2014] Kowalska, M.A.; Zhao, G.; Zhai, L.; David, G.; Marcus, S.; Krishnaswamy, S.; Poncz, M. Modulation of protein C activation by histones, platelet factor 4, and heparinoids: new insights into activated protein C formation (2014), Arterioscler. Thromb. Vasc. Biol., 34, 120-126.
[Li 2014] Li, B.; Yu, D.; Xu, Z. Activated protein C inhibits amyloid beta production via promoting expression of ADAM-10 (2014), Brain Res., 1545, 35-44.
[Lee 2013] Lee, Y.J.; Jeong, J.K.; Seol, J.W.; Xue, M.; Jackson, C.; Park, S.Y. Activated protein C differentially regulates both viability and differentiation of osteoblasts mediated by bisphosphonates (2013), Exp. Mol. Med., 45, e9.
[Satou 2015] Satou, M.; Nishi, Y.; Hishinuma, A.; Hosoda, H.; Kangawa, K.; Sugimoto, H. Identification of activated protein C as a ghrelin endopeptidase in bovine plasma (2015), J. Endocrinol., 224, 61-73.
[Luo 2012] Luo, L.; Lv, T.; Wang, Q.; Zhang, T.; Gu, X.; Xu, F.; Song, Y. Activated protein C induces endoplasmic reticulum stress and attenuates lipopolysaccharide-induced apoptosis mediated by glycogen synthase kinase-3beta (2012), Mediators Inflamm., 2012, 485279.
[Julovi 2013] Julovi, S.M.; Shen, K.; Mckelvey, K.; Minhas, N.; March, L.; Jackson, C.J. Activated protein C inhibits proliferation and tumor necrosis factor alpha-stimulated activation of p38, c-Jun NH2-terminal kinase (JNK) and Akt in rheumatoid synovial fibroblasts (2013), Mol. Med., 19, 324-331.
[Babu 2012] Babu, B.I.; Genovese, T.; Mazzon, E.; Riccardi, L.; Paterniti, I.; Galuppo, M.; Crisafulli, C.; Siriwardena, A.K.; Cuzzocrea, S. Recombinant human activated protein C (Xigris) attenuates murine cerulein-induced acute pancreatitis via regulation of nuclear factor kappaB and apoptotic pathways (2012), Pancreas, 41, 619-628.
[Puig 2013] Puig, F.; Fuster, G.; Adda, M.; Blanch, L.; Farre, R.; Navajas, D.; Artigas, A. Barrier-protective effects of activated protein C in human alveolar epithelial cells (2013), PLoS ONE, 8, e56965.
[Quinn 2015] Quinn, L.M.; Drakeford, C.; O'Donnell, J.S.; Preston, R.J. Engineering activated protein C to maximize therapeutic efficacy (2015), Biochem. Soc. Trans., 43, 691-695 .
[Gleeson 2015] Gleeson, E.M.; Dichiara, M.G.; Salicio, A.; Quinn, L.M.; Drakeford, C.; Russell, S.E.; Walsh, P.T.; Orbe, J.; Hermida, J.; Smith, O.P.; O'Donnell, J.S.; Montes, R.; Preston, R.J. Activated protein C beta-glycoform promotes enhanced noncanonical PAR1 proteolysis and superior resistance to ischemic injury (2015), Blood, 126, 915-919 .
[Griffin 2018] Griffin, J.H.; Zlokovic, B.V.; Mosnier, L.O. Activated protein C, protease activated receptor 1, and neuroprotection (2018), Blood, 132, 159-169 .
[Minhas 2017] Minhas, N.; Xue, M.; Jackson, C.J. Activated protein C binds directly to Tie2 possible beneficial effects on endothelial barrier function (2017), Cell. Mol. Life Sci., 74, 1895-1906 .
[Wang 2016] Wang, Y.; Zhao, Z.; Rege, S.V.; Wang, M.; Si, G.; Zhou, Y.; Wang, S.; Griffin, J.H.; Goldman, S.A.; Zlokovic, B.V. 3K3A-activated protein C stimulates postischemic neuronal repair by human neural stem cells in mice (2016), Nat. Med., 22, 1050-1055 .